# YALI0_B13640g regulon

Organism: Yarrowia lipolytica CLIB122
Source: YEASTRACT+
Targets: 49 genes: 0 with DNA binding evidence, 49 with expression evidence, 0 with both
Sign: positive means that the factor raises the gene's expression

RNA seq. PO1a (wt) vs rim101 deletion mutant (indirect evidence; PMID 34011684). Strain Ylrim101 deletion mutant (Po1a background). Condition: YNBG medium supplemented with uracil and buffered at pH 7.5. Genes positively regulated (29):
YALI0_A00176g, YALI0_A11198g, YALI0_A12925g, YALI0_A17919g, YALI0_A21373g, YALI0_B13640g, YALI0_B16324g, YALI0_B18194g, YALI0_B21582g, YALI0_C08327g, YALI0_C08473g, YALI0_C09482g, YALI0_C11165g, YALI0_C23452g, YALI0_D04851g, YALI0_D09185g, YALI0_D17248g, YALI0_D17270g, YALI0_E01210g, YALI0_E16973g, YALI0_E18788g, YALI0_E22286g, YALI0_E24673g, YALI0_E26125g, YALI0_F00990g,
YALI0_F10901g, YALI0_F19030g, YALI0_F25113g, YALI0_F26565g

RNA seq. PO1a (wt) vs rim101 deletion mutant (indirect evidence; PMID 34011684). Strain Ylrim101 deletion mutant (Po1a background). Condition: YNBG medium supplemented with uracil and buffered at pH 7.5. Genes negatively regulated (20):
YALI0_A02002g, YALI0_A13013g, YALI0_A20438g, YALI0_B05478g, YALI0_B07403g, YALI0_B09713g, YALI0_B20306g, YALI0_C01411g, YALI0_C02981g, YALI0_C10135g, YALI0_C14938g, YALI0_C22836g, YALI0_D06039g, YALI0_D15664g, YALI0_E23518g, YALI0_E31108g, YALI0_E33891g, YALI0_F03157g, YALI0_F05390g, YALI0_F18282g

Promoter lacZ. PO1a (wt) vs rim101 deletion mutant (indirect evidence; PMID 34011684). Strain Ylrim101 deletion mutant (Po1a background). Condition: YNBG medium supplemented with uracil and buffered at pH 7.5. Genes positively regulated (3):
YALI0_B13640g, YALI0_B21582g, YALI0_D04851g

Promoter lacZ. PO1a (wt) vs rim101 deletion mutant (indirect evidence; PMID 34011684). Strain Ylrim101 deletion mutant (Po1a background). Condition: YNBG medium supplemented with uracil and buffered at pH 6.0. Genes positively regulated (1):
YALI0_D04851g

Promoter lacZ. PO1a (wt) vs rim101 deletion mutant (indirect evidence; PMID 34011684). Strain Ylrim101 deletion mutant (Po1a background). Condition: YNBG medium supplemented with uracil and buffered at pH 7.0. Genes positively regulated (1):
YALI0_D04851g

Promoter lacZ. PO1a (wt) vs rim101 deletion mutant (indirect evidence; PMID 34011684). Strain Ylrim101 deletion mutant (Po1a background). Condition: YNBG medium supplemented with uracil and buffered at pH 7.5. Genes negatively regulated (1):
YALI0_D06039g

Systematic name: YALI0_B13640g
